Pathway figure: Biosynthetic pathway for Beta-caryophyllene and its structural analogs in plants [,,]
Paper: Chemopreventive Potential of Caryophyllane Sesquiterpenes: An Overview of Preliminary Evidence. Antonella Di Sotto, et al. Cancers (Basel). 2020 Oct;12(10):3034. PMC7603190, F4

Caption: Biosynthetic pathway for β-caryophyllene and its structural analogs in plants [,,]. Sesquiterpenes are synthesized in nature through the mevalonic acid (MVA) pathway, which supplies the central metabolic C15 intermediate (E,E)-farnesyl pyrophosphate precursor (FPP); caryophyllane sesquiterpenes are synthetized from FPP as described above.
